Reaction: hexacosanoyl-CoA + CO2 = H(+) + 2-carboxyhexacosanoyl-CoA
Mass and charge balanced.

The same reaction in each source database:
- ModelSEED: CO2 + cerotoyl-CoA = H+ + 2-carboxyl-cerotoyl-CoA

Names: cerotoyl-CoA carboxylase; RXN1G-4355.c; propionyl-CoA carboxylase
EC numbers: 6.4.1.3 (propionyl-CoA carboxylase)
Source identifiers: ModelSEED rxn26656
MetaNetX MNXR177844
